Roscovitine
Mus musculus, Comparative Toxicogenomics Database, MeSH D000077546

Roscovitine results in decreased activity of protein:
- Cdk2 (PMID 15026556)

Interactions in context:
- [Roscovitine co-treated with Dexamethasone co-treated with 1-Methyl-3-isobutylxanthine co-treated with INS1 protein] results in increased expression of ACAA2 mRNA (PMID 34323617)
- [Roscovitine co-treated with Dexamethasone co-treated with 1-Methyl-3-isobutylxanthine co-treated with INS1 protein] results in increased expression of ADIPOQ mRNA (PMID 34323617)
- Roscovitine inhibits the reaction [Ethanol results in decreased expression of ARC mRNA] (PMID 30143782)
- Roscovitine inhibits the reaction [BDNF protein results in increased expression of PPP1R1B mRNA] (PMID 17209049)
- Roscovitine inhibits the reaction [BDNF protein results in increased expression of PPP1R1B protein] (PMID 17209049)
- Roscovitine inhibits the reaction [Ethanol results in increased cleavage of CASP3 protein] (PMID 30143782)
- [Roscovitine co-treated with Dexamethasone co-treated with 1-Methyl-3-isobutylxanthine co-treated with INS1 protein] results in increased expression of CIDEA mRNA (PMID 34323617)
- Roscovitine inhibits the reaction [Ethanol results in decreased phosphorylation of CREB1 protein] (PMID 30143782)
- Roscovitine inhibits the reaction [Ethanol promotes the reaction [EHMT2 protein binds to RAC1 promoter]] (PMID 30143782)
- [Roscovitine co-treated with Dexamethasone co-treated with 1-Methyl-3-isobutylxanthine co-treated with INS1 protein] results in increased expression of ELOVL3 mRNA (PMID 34323617)
- [Roscovitine co-treated with Dexamethasone co-treated with 1-Methyl-3-isobutylxanthine co-treated with INS1 protein] results in increased expression of PPARA mRNA (PMID 34323617)
- [Roscovitine co-treated with Dexamethasone co-treated with 1-Methyl-3-isobutylxanthine co-treated with INS1 protein] results in increased expression of PPARGC1A mRNA (PMID 34323617)
- Roscovitine inhibits the reaction [Ethanol results in decreased phosphorylation of MAPK1 protein] (PMID 30143782)
- Roscovitine inhibits the reaction [Ethanol results in decreased phosphorylation of MAPK3 protein] (PMID 30143782)
- Roscovitine inhibits the reaction [Ethanol results in increased phosphorylation of MAPT protein] (PMID 30143782)
- Roscovitine inhibits the reaction [Ethanol results in decreased expression of RAC1 mRNA] (PMID 30143782)
- Roscovitine inhibits the reaction [Ethanol results in decreased expression of RAC1 protein] (PMID 30143782)

Effects on cell and tissue processes:
- Roscovitine inhibits the reaction [[[1-Methyl-3-isobutylxanthine co-treated with INS1 protein] affects cellular lipid metabolic process] which results in increased abundance of Lipids], in 3T3-L1 Cells (PMID 34323617)
- Roscovitine promotes the reaction [[[Dexamethasone co-treated with 1-Methyl-3-isobutylxanthine co-treated with INS1 protein] affects cellular lipid metabolic process] which results in increased abundance of Lipids], in 3T3-L1 Cells (PMID 34323617)
- Roscovitine promotes the reaction [[[Dexamethasone co-treated with 1-Methyl-3-isobutylxanthine co-treated with INS1 protein] affects cellular lipid metabolic process] which results in increased abundance of Lipids], in Skull, Bone Marrow, Stromal Cells, Cell Line (PMID 34323617)
- Roscovitine inhibits the reaction [Ethanol results in decreased exploration behavior] (PMID 30143782)
- Roscovitine inhibits the reaction [Ethanol affects histone H3-K9 dimethylation], in Hippocampus (PMID 30143782)
- Roscovitine inhibits the reaction [Ethanol results in decreased long-term synaptic potentiation], in Hippocampus (PMID 30143782)
- Roscovitine results in increased negative regulation of mitotic cell cycle, in Hippocampus, Neurons, Cell Line (PMID 19046382)
- Roscovitine inhibits the reaction [Ethanol affects social behavior] (PMID 30143782)
